MIR138-2 (Homo sapiens): relations recorded in Comparative Toxicogenomics Database

MIR138-2 is affected by Arsenic [PMID 25304211]; Lactic Acid [PMID 30851411]; hydrogen peroxide [PMID 26339600]; paraquat [PMID 28619522]; sporidesmin A [PMID 28193462].